Target: FEZ2
Organism: Homo sapiens
Identifier: Q9UHY8
Protein name: Fasciculation and elongation protein zeta-2

Regulation collected from pathway and interaction resources:
NEK1 (Serine/threonine-protein kinase Nek1) acts on FEZ2 [HPRD, InnateDB, Lit-BM-17, PhosphoPoint, SPIKE; PMID 14690447, 17145710]
ATR (Serine/threonine-protein kinase ATR) acts on FEZ2 [SPIKE; PMID 18077418]
PRKCZ (Protein kinase C zeta type) acts on FEZ2 [HPRD, PhosphoPoint; PMID 14697253]
AR (Androgen receptor) regulates transcription of FEZ2 [HTRIdb; PMID 20610535]
ESR1 (Estrogen receptor) regulates transcription of FEZ2 [HTRIdb; PMID 18414489]
Binding partners, no direction known: SCOC [HINT, HuRI; PMID 16484223, 33961781]

Intercellular roles and location: intracellular